MNXR205203: reaction in the MetaNetX namespace

Reaction: GDP + Fuc-alpha1->2Gal-beta1->3GlcNAc-beta1->3Gal-beta1->4Glc-beta1-1Cer = GDP-L-fucose + Lc4Cer
Not balanced or not checked.

The same reaction in each source database:
- VMH HMR_0864: GDP-L-fucose(2-) + Lc4Cer => h + GDP + Fuc-alpha1->2Gal-beta1->3GlcNAc-beta1->3Gal-beta1->4Glc-beta1-1Cer
